# transport protein ExbB (exbB1, PA0198)

Organism: Pseudomonas aeruginosa PAO1
Location: Cytoplasmic Membrane
General function: transport
Specific function: protein transporter activity

## Gene Ontology
Component: membrane
Function: protein transporter activity
Process: transport